MNXR200495: reaction in the MetaNetX namespace

Reaction: 3 H(+) (MNXM1) + benzoate (MNXM217) + 2 ferrocyanide (MNXM729733) = benzaldehyde (MNXM371) + 2 ferricyanide (MNXM729731) + H2O (WATER)
Mass and charge balanced.
Compounds:
- H(+) (MNXM1; mnx:PROTON), H, charge 1, SMILES [H+]
- benzoate (MNXM217; chebi:16150), C7H5O2, charge -1, SMILES O=C([O-])C1=CC=CC=C1
- ferrocyanide (MNXM729733; chebi:5032), C6FeN6, charge -4, SMILES N#C[Fe-4](C#N)(C#N)(C#N)(C#N)C#N
- benzaldehyde (MNXM371; chebi:17169), C7H6O, charge 0, SMILES O=CC1=CC=CC=C1
- ferricyanide (MNXM729731; chebi:5020), C6FeN6, charge -3, SMILES N#C[Fe-3](C#N)(C#N)(C#N)(C#N)C#N
- H2O (WATER; mnx:WATER), H2O, charge 0, SMILES [H]O[H]
EC numbers: 1.2.98

The same reaction in each source database:
- MetaCyc RXN-24038: benzaldehyde + 2 ferricyanide + H2O => benzoate + 2 ferrocyanide + 3 H+
